MIR627 (Homo sapiens): relations recorded in Comparative Toxicogenomics Database

MIR627 is affected by 17beta-estradiol [PMID 22113133]; 2,3,7,8-tetrachlorodibenzodioxine [PMID 30096437]; decabromodiphenyl ether [PMID 34166751]; paracetamol [PMID 28545106].